# TrpR regulon

Organism: Marinomonas sp. MWYL1
Source: RegPrecise 3
Regulator type: Transcription factor
Regulation mode: repressor
Size: 3 genes in 1 operons
Method: comparative genomics reconstruction; positions are relative to the first gene's start codon

Regulated operons:
- trpR-trpE-trpG. Site: TGTACTAGTACATGAATACA at -45 (score 4.3). Genes: trpR (Mmwyl1_0659): Trp operon repressor; trpE (Mmwyl1_0660): Anthranilate synthase, aminase component (EC 4.1.3.27); trpG (Mmwyl1_0661): Anthranilate synthase, amidotransferase component (EC 4.1.3.27).

Biological process: Tryptophan biosynthesis
Effector: Tryptophan
Regulator family: TrpR
Regulator locus tag: Mmwyl1_0659
Regulog: TrpR - Oceanospirillales/Alteromonadales
